Drug: Eliapixant (USAN/INN)
KEGG drug D12323

Properties
* Formula: C22H21F3N4O3S
* Exact mass: 478.1286
* Mol weight: 478.49

Efficacy
* Analgesic, P2X3 receptor antagonist

Targets
* P2RX3

Pathways of the targets
* Neuroactive ligand-receptor interaction (hsa04080)

Class
* Respiratory system agent
* DG03292  Purinergic receptor P2X 3 antagonist

Classification
* Drug groups > Respiratory system agent > DG03292  Purinergic receptor P2X 3 antagonist
* Target-based classification of drugs > Ion channels > Ligand-gated ion channels > ATP-gated cation channel (P2X) > P2RX3

Comment
* Treatment of chronic cough, pain associated with endometriosis, overactive bladder and pain associated with diabetic peripheral neuropathy

Cross-references
* CAS: 1948229-21-7
* PubChem: 497620736
